Reaction: GDP-fucose synthase (MNXM1099748) + NADP(+) (MNXM5) = Enzyme-ligand complex (MNXM162296)
Not balanced or not checked.
Compounds:
- GDP-fucose synthase (MNXM1099748; sabiorkM:30240)
- NADP(+) (MNXM5; chebi:58349), C21H25N7O17P3, charge -3, SMILES NC(=O)C1=CC=C[N+]([C@@H]2O[C@H](COP(=O)([O-])OP(=O)([O-])OC[C@H]3O[C@@H](N4C=NC5=C4N=CN=C5N)[C@H](OP(=O)([O-])[O-])[C@@H]3O)[C@@H](O)[C@H]2O)=C1
- Enzyme-ligand complex (MNXM162296; sabiorkM:29030)

The same reaction in each source database:
- SABIO-RK: NADP+ + GDP-fucose synthase = Enzyme-ligand complex

Names: GDP-L-fucose synthase
EC numbers: 1.1.1.271 (GDP-L-fucose synthase)
Source identifiers: SABIO-RK 14435
MetaNetX MNXR172299
